RHEA:36627: 2-hydroxytetracosanoyl-CoA + sphinganine = N-(2-hydroxytetracosanoyl)-sphinganine + CoA + H(+)

Left side:
- 2-hydroxytetracosanoyl-CoA [2-hydroxytetracosanoyl-CoA(4−)]: CHEBI:74118; formula C45H78N7O18P3S, charge -4; SMILES CCCCCCCCCCCCCCCCCCCCCCC(O)C(=O)SCCNC(=O)CCNC(=O)[C@H](O)C(C)(C)COP(=O)([O-])OP(=O)([O-])OC[C@H]1O[C@@H](n2cnc3c(N)ncnc32)[C@H](O)[C@@H]1OP(=O)([O-])[O-]
- sphinganine [sphinganine(1+)]: CHEBI:57817; formula C18H40NO2, charge 1; SMILES CCCCCCCCCCCCCCC[C@@H](O)[C@@H]([NH3+])CO
Right side:
- N-(2-hydroxytetracosanoyl)-sphinganine [N-(2-hydroxytetracosanoyl)sphinganine]: CHEBI:52371; formula C42H85NO4, charge 0; SMILES CCCCCCCCCCCCCCCCCCCCCCC(O)C(=O)N[C@@H](CO)[C@H](O)CCCCCCCCCCCCCCC
- CoA [coenzyme A(4−)]: CHEBI:57287; formula C21H32N7O16P3S, charge -4; SMILES CC(C)(COP(=O)([O-])OP(=O)([O-])OC[C@H]1O[C@@H](n2cnc3c(N)ncnc32)[C@H](O)[C@@H]1OP(=O)([O-])[O-])[C@@H](O)C(=O)NCCC(=O)NCCS
- H(+) [hydron]: CHEBI:15378; formula H, charge 1; SMILES [H+]
Reaction SMILES (left to right): CCCCCCCCCCCCCCCCCCCCCCC(O)C(=O)SCCNC(=O)CCNC(=O)[C@H](O)C(C)(C)COP(=O)([O-])OP(=O)([O-])OC[C@H]1O[C@@H](N2C=NC3=C2N=CN=C3N)[C@H](O)[C@@H]1OP(=O)([O-])[O-].CCCCCCCCCCCCCCC[C@@H](O)[C@@H]([NH3+])CO>>CCCCCCCCCCCCCCCCCCCCCCC(O)C(=O)N[C@@H](CO)[C@H](O)CCCCCCCCCCCCCCC.CC(C)(COP(=O)([O-])OP(=O)([O-])OC[C@H]1O[C@@H](N2C=NC3=C2N=CN=C3N)[C@H](O)[C@@H]1OP(=O)([O-])[O-])[C@@H](O)C(=O)NCCC(=O)NCCS.[H+]
Status: approved, chemically balanced.
Specific form of: a 2-hydroxy-fatty acyl-CoA + sphinganine = an N-(2-hydroxyacyl)-sphinganine + CoA + H(+) (RHEA:80859)

Enzymes curated in Swiss-Prot (5 proteins, 3 organisms):
- Homo sapiens (Human): CERS3, Ceramide synthase 3 (Q8IU89; physiological direction left-to-right; by similarity); CERS2, Ceramide synthase 2 (Q96G23; physiological direction left-to-right; experimental; PMID:18541923)
- Mus musculus (Mouse): Cers3, Ceramide synthase 3 (Q1A3B0; physiological direction left-to-right; experimental; PMID:18541923); Cers2, Ceramide synthase 2 (Q924Z4; physiological direction left-to-right; by similarity)
- Bos taurus (Bovine): CERS2, Ceramide synthase 2 (Q3ZBF8; physiological direction left-to-right; by similarity)

Literature: PMID:18541923
